Kitl (MGI:MGI:96974)
Organism: Mus musculus
Type: Gene Ontology causal activity model

Annotated activities:
- Kitl has cytokine activity; occurs in mast cell [PMID 12714518]
- Kitl has growth factor activity [PMID 1717302]
- Kitl acts causally upstream of or within positive regulation of melanocyte differentiation (occurs in hair follicle) [PMID 16427619]
- Kitl acts causally upstream of or within positive regulation of Ras protein signal transduction [PMID 11435472]
- Kitl acts causally upstream of or within positive regulation of cell population proliferation [PMID 10620616, PMID 11401406, PMID 11435472, PMID 7690439]
- Kitl acts causally upstream of or within extrinsic apoptotic signaling pathway in absence of ligand (occurs in bone marrow; occurs in mast cell) [PMID 15039234]
- Kitl acts causally upstream of or within negative regulation of apoptotic process [PMID 17107997]
- Kitl acts in positive regulation of cell population proliferation [PMID 1717302]
- Kitl acts causally upstream of or within positive regulation of peptidyl-tyrosine phosphorylation [PMID 10872802]
- Kitl acts causally upstream of or within negative regulation of mast cell apoptotic process [PMID 12714518]
- Kitl acts causally upstream of or within positive regulation of leukocyte migration [PMID 24068671]
- Kitl acts causally upstream of or within neural crest cell migration (occurs in trunk mesenchyme derived from neural crest; results in movement of melanocyte) [PMID 11401406]
- Kitl acts causally upstream of or within positive regulation of MAP kinase activity [PMID 10620616]
- Kitl acts causally upstream of or within ectopic germ cell programmed cell death (occurs in primordial germ cell of gonad; occurs in primordial germ cell) [PMID 17107997]
- Kitl acts causally upstream of or within positive regulation of myeloid leukocyte differentiation [PMID 1375116, PMID 7690439]
- Kitl acts causally upstream of or within germ cell development [PMID 12140361]
- Kitl acts causally upstream of or within positive regulation of mast cell proliferation [PMID 15947484]
- Kitl acts causally upstream of or within positive regulation of hematopoietic stem cell proliferation [PMID 21540074]
- Kitl has protein binding; input Kit [PMID 1698557]
- Kitl has stem cell factor receptor binding; occurs in mast cell [PMID 10872802]
Other statements:
- Kitl (located in extracellular region) [PMID 14525951]
- Kitl (located in extracellular region) [PMID 7690439]
- Kitl (located in membrane) [PMID 12140361]
- Kitl (located in plasma membrane) [PMID 14525951]